3-(5-(2,3-dichlorophenyl)-1H-tetrazol-1-yl)methylpyridine
Rattus norvegicus, Comparative Toxicogenomics Database, MeSH C523668

Interactions in context:
- 3-(5-(2,3-dichlorophenyl)-1H-tetrazol-1-yl)methylpyridine inhibits the reaction [lipopolysaccharide, E coli O55-B5 results in decreased expression of BCL2 protein] (PMID 37365769)
- [lipopolysaccharide, E coli O55-B5 co-treated with Dimethyl Sulfoxide co-treated with 3-(5-(2,3-dichlorophenyl)-1H-tetrazol-1-yl)methylpyridine] results in increased expression of CASP3 protein (PMID 37365769)
- 3-(5-(2,3-dichlorophenyl)-1H-tetrazol-1-yl)methylpyridine inhibits the reaction [lipopolysaccharide, E coli O55-B5 results in increased expression of GPT protein] (PMID 37365769)
- 3-(5-(2,3-dichlorophenyl)-1H-tetrazol-1-yl)methylpyridine inhibits the reaction [lipopolysaccharide, E coli O55-B5 results in increased expression of IL1B protein] (PMID 37365769)
- 3-(5-(2,3-dichlorophenyl)-1H-tetrazol-1-yl)methylpyridine inhibits the reaction [lipopolysaccharide, E coli O55-B5 results in increased expression of IL6 protein] (PMID 37365769)
- 3-(5-(2,3-dichlorophenyl)-1H-tetrazol-1-yl)methylpyridine inhibits the reaction [lipopolysaccharide, E coli O55-B5 results in increased expression of P2RX7 protein] (PMID 37365769)
- 3-(5-(2,3-dichlorophenyl)-1H-tetrazol-1-yl)methylpyridine inhibits the reaction [lipopolysaccharide, E coli O55-B5 results in increased expression of RELA protein] (PMID 37365769)
- 3-(5-(2,3-dichlorophenyl)-1H-tetrazol-1-yl)methylpyridine inhibits the reaction [lipopolysaccharide, E coli O55-B5 results in increased expression of TNF protein] (PMID 37365769)

Effects on cell and tissue processes:
- 3-(5-(2,3-dichlorophenyl)-1H-tetrazol-1-yl)methylpyridine inhibits the reaction [ginsenoside Rg1 inhibits the reaction [[Lipopolysaccharides affects cellular calcium ion homeostasis] which results in increased abundance of Calcium]], in Myocytes, Cardiac, Cell Line, Mitochondria (PMID 34859534)
- 3-(5-(2,3-dichlorophenyl)-1H-tetrazol-1-yl)methylpyridine inhibits the reaction [[lipopolysaccharide, E coli O55-B5 results in increased detection of oxidative stress] which results in increased abundance of Malondialdehyde], in Liver (PMID 37365769)
- 3-(5-(2,3-dichlorophenyl)-1H-tetrazol-1-yl)methylpyridine inhibits the reaction [3'-O-(4-benzoyl)benzoyladenosine 5'-triphosphate results in increased glutamate secretion, neurotransmission], in Cerebral Cortex, Synaptosomes (PMID 26071109)
- 3-(5-(2,3-dichlorophenyl)-1H-tetrazol-1-yl)methylpyridine inhibits the reaction [Scorpion Venoms results in increased positive regulation of sensory perception of pain], in Foot (PMID 30820829)
- 3-(5-(2,3-dichlorophenyl)-1H-tetrazol-1-yl)methylpyridine inhibits the reaction [ginsenoside Rg1 inhibits the reaction [Lipopolysaccharides affects regulation of mitochondrial membrane potential]], in Myocytes, Cardiac, Cell Line, Mitochondria (PMID 34859534)
- 3-(5-(2,3-dichlorophenyl)-1H-tetrazol-1-yl)methylpyridine inhibits the reaction [Scorpion Venoms results in increased response to heat], in Foot (PMID 30820829)
- 3-(5-(2,3-dichlorophenyl)-1H-tetrazol-1-yl)methylpyridine inhibits the reaction [ginsenoside Rg1 inhibits the reaction [[Lipopolysaccharides affects superoxide anion generation] which results in increased abundance of Superoxides]], in Myocytes, Cardiac, Cell Line, Mitochondria (PMID 34859534)
- 3-(5-(2,3-dichlorophenyl)-1H-tetrazol-1-yl)methylpyridine results in decreased superoxide dismutase activity, in Liver (PMID 37365769)
